CCR1
Organism: Homo sapiens
Identifier: P32246
Protein name: C-C chemokine receptor type 1

Regulation collected from pathway and interaction resources:
CCL3 (C-C motif chemokine 3) activates CCR1 [CellCall, CellChatDB, CellPhoneDB, CellTalkDB, DIP, DLRP, Fantom5, Guide2Pharma, HINT, HPMR, HPRD, ICELLNET, InnateDB, Kirouac2010, Ramilowski2015, SIGNOR, STRING, Wang, connectomeDB2020, iTALK, scConnect; PMID 10202040, 10660125, 11170631, 12381680, 7545673, 8530354, 9115216, 9624164, 10488147, 10498628, 10910894, 7622448, 9169459, 9207005, 9336350, 9687537, 22633458, 23765404, 10699158, 10734056, 20219869]
CCL5 (C-C motif chemokine 5) activates CCR1 [CellCall, CellChatDB, CellPhoneDB, CellTalkDB, DIP, DLRP, Fantom5, Guide2Pharma, HINT, HPRD, ICELLNET, InnateDB, KEGG, Kirouac2010, Ramilowski2015, SIGNOR, STRING, Wang, connectomeDB2020, iTALK, scConnect; PMID 11116158, 12270118, 14637022, 7545673, 8530354, 9289016, 9624164, 10910894, 7622448, 9115216, 9336350, 11449371, 22633458, 10699158, 10734056]
CCL14 (C-C motif chemokine 14) activates CCR1 [CellCall, CellChatDB, CellPhoneDB, CellTalkDB, DIP, DLRP, Fantom5, Guide2Pharma, HPMR, HPRD, ICELLNET, InnateDB, KEGG, Kirouac2010, Ramilowski2015, STRING, Wang, connectomeDB2020, iTALK, scConnect; PMID 24218476, 11085751, 12381680, 20483925, 9687537, 22633458, 15905581, 9346309, 9548457, 9405404]
CCL3L1 (C-C motif chemokine 3-like 1) activates CCR1 [CellCall, CellChatDB, CellPhoneDB, Cellinker, Fantom5, HPRD, ICELLNET, KEGG, Ramilowski2015, Wang, connectomeDB2020, iTALK; PMID 10202040, 10660125, 11170631, 12381680, 7545673, 8530354, 9115216, 9624164, 11449371, 22633458]
CCL7 (C-C motif chemokine 7) activates CCR1 [CellCall, CellChatDB, CellPhoneDB, CellTalkDB, DIP, DLRP, Fantom5, Guide2Pharma, HINT, HPMR, HPRD, ICELLNET, InnateDB, KEGG, Kirouac2010, Ramilowski2015, SIGNOR, STRING, Wang, connectomeDB2020, iTALK, scConnect; PMID 11994538, 12381680, 7545673, 8530354, 9115216, 9336350, 22633458, 10699158, 14991608]
CCL13 (C-C motif chemokine 13) activates CCR1 [CellCall, CellChatDB, CellTalkDB, DLRP, Fantom5, Guide2Pharma, KEGG, Kirouac2010, Ramilowski2015, Wang, iTALK, scConnect; PMID 11994538, 12381680, 7545673, 8530354, 9115216, 10699158, 23846739]
CCL23 (C-C motif chemokine 23) activates CCR1 [Baccin2019, CellCall, CellChatDB, CellPhoneDB, CellTalkDB, DLRP, Fantom5, Guide2Pharma, HPMR, HPRD, ICELLNET, Kirouac2010, Ramilowski2015, STRING, Wang, connectomeDB2020, iTALK, scConnect; PMID 16304045, 10699158, 10660125, 12381680, 9558365, 9886417, 22633458]
CCL8 (C-C motif chemokine 8) activates CCR1 [CellCall, CellChatDB, CellPhoneDB, CellTalkDB, DIP, DLRP, Fantom5, Guide2Pharma, HPRD, ICELLNET, InnateDB, KEGG, Kirouac2010, Ramilowski2015, Wang, connectomeDB2020, iTALK, scConnect; PMID 11994538, 12381680, 7545673, 8530354, 9115216, 22633458, 10699158]
CCL15 (C-C motif chemokine 15) activates CCR1 [CellCall, CellChatDB, CellPhoneDB, CellTalkDB, DIP, DLRP, Fantom5, Guide2Pharma, HINT, HPMR, HPRD, ICELLNET, KEGG, Kirouac2010, Ramilowski2015, Wang, connectomeDB2020, iTALK, scConnect; PMID 10699158, 9346309, 12381680, 15905581, 34949837, 9548457]
CCL4 (C-C motif chemokine 4) inhibits (majority of sources) or activates CCR1 [CellCall, CellTalkDB, DIP, DLRP, Fantom5, Guide2Pharma, HINT, HPRD, InnateDB, Ramilowski2015, STRING, Wang, connectomeDB2020, iTALK, scConnect; PMID 12381680, 7594543, 8530354, 10699158, 10910894, 7545673]
CCL11 (Eotaxin) activates CCR1 [Ramilowski2015, Wang; PMID 11994538, 12381680, 7545673, 8530354, 9115216]
CCL2 (C-C motif chemokine 2) activates CCR1 [CellCall, CellTalkDB, DIP, DLRP, Fantom5, HINT, HPMR, HPRD, InnateDB, Ramilowski2015, STRING, Wang, connectomeDB2020, iTALK; PMID 76793288631787, 10699158, 7679328, 8631787, 9115216]
CCL16 (C-C motif chemokine 16) activates CCR1 [CellCall, CellChatDB, CellPhoneDB, CellTalkDB, DIP, Fantom5, HINT, HPMR, HPRD, ICELLNET, InnateDB, KEGG, Kirouac2010, Ramilowski2015, STRING, Wang, connectomeDB2020, iTALK; PMID 11470772, 10910894, 22633458, 11]
CCL4L1 (C-C motif chemokine 4-like) activates CCR1 [CellCall, Ramilowski2015, Wang, connectomeDB2020; PMID 12381680, 7594543, 8530354, 15240137]
CCL1 (C-C motif chemokine 1) activates CCR1 [CellCall, DIP, Wang; PMID 10910894, 11470772]
CCL18 (C-C motif chemokine 18) inhibits (majority of sources) or activates CCR1 [CellCall, CellTalkDB, Wang, scConnect; PMID 32103204, 23951310]
CCL26 (C-C motif chemokine 26) activates CCR1 [CellCall, CellPhoneDB, CellTalkDB, Fantom5, HPRD, ICELLNET, InnateDB, Ramilowski2015, Wang, connectomeDB2020, iTALK; PMID 15039444, 22633458]
JAK1 (Tyrosine-protein kinase JAK1) acts on CCR1 [HPRD, PhosphoPoint; PMID 14674010]
Signalling regulators without a cited paper, each activates CCR1: CCL17, CCL19, CCL20, CCL21, CCL22, CCL24, CCL25, CCL27, CSF2, CX3CL1, CXCL1, CXCL10, CXCL11, CXCL12, CXCL13, CXCL14, CXCL16, CXCL2, CXCL3, CXCL5, CXCL6, CXCL8, CXCL9, CXCR2, GRK1, GRK2, GRK3, GRK4, GRK5, GRK6, GRK7, IL10, PF4, PF4V1, PPBP, XCL1, XCL2 [Wang]; CCL28 [Kirouac2010, Wang]; SCYL1, SCYL2, SCYL3 [KEGG]
FOXP3 (Forkhead box protein P3) regulates transcription of CCR1 [HTRIdb; PMID 20554955]
MAF (Transcription factor Maf) induces transcription of CCR1 [Pavlidis2021; PMID 14998494]
STAT1 (Signal transducer and activator of transcription 1-alpha/beta) induces transcription of CCR1 [ARACNe-GTEx, HOCOMOCO, TRRUST, DoRothEA confidence A; PMID 16628196]
hsa-miR-191 targets the mRNA of CCR1 [miRTarBase; PMID 33420627]
Small molecules without a cited paper, each acts on CCR1: 439693 [CancerDrugsDB]
Binding partners, no direction known: CREB3 [HPRD, InnateDB, Lit-BM-17, SPIKE; PMID 15001559, 17145710]; PLP2 [HINT, HPRD, InnateDB, IntAct, Lit-BM-17, SPIKE; PMID 15474493, 33961781, 17145710]

Intercellular roles and location: adhesion, cell adhesion, cell surface, extracellular, intracellular, plasma membrane, plasma membrane transmembrane, receptor, transmembrane